References for The Nutrient-sensing Ion-conducting Pore-forming-GerAA (NIP-GerAA) Family (TC 1.A.134)
============================================================

Gao, Y., J.D. Amon, L. Artzi, F.H. Ramírez-Guadiana, K.P. Brock, J.C. Cofsky, D.S. Marks, A.C. Kruse, and D.Z. Rudner. (2023). Bacterial spore germination receptors are nutrient-gated ion channels. Science 380: 387-391.